Pathway figure: ‘Co-ingestion of glucose and fructose - Two-step’ theory
Paper: Synergistic effects of fructose and glucose on lipoprotein risk factors for cardiovascular disease in young adults. Bettina Hieronimus, et al. Metabolism. ;112:154356-154356. PMC8744004, F3

Caption: ‘First step’ - Fructose: Fructose influx into the liver induces immediate changes in the lipid metabolism. This causes an increase in uric acid due to the degradation AMP via the purine degradation pathway, an increase in apoCIII expression via ChREBP and an increase in de novo lipogenesis, through an increase in substrate and the action of transcription factors (ChREBP and SREBP). These processes lead to an increase in postprandial triglyceride rich lipoproteins (TRL). Hydrolysis of the triglyceride via lipoprotein lipase converts TRL into intermediate density lipoprotein and then LDL particles.‘Second step’ - Glucose: Postprandial glucose levels lead to non-enzymatic glycation of LDL particles and interfere with the clearance of these particles. Further, plasma glucose aids in the oxidation of LDL particles with results in oxidized LDL particles.LDL-R – LDL receptor; KHK – ketohexokinase; TG – triglycerides; TRL – TG-rich lipoprotein
